arecoline hydrobromide
Homo sapiens, Comparative Toxicogenomics Database, MeSH C000627536

Interactions in context:
- [arecoline hydrobromide results in increased abundance of Arecoline] inhibits the reaction [AKT activator SC79 results in decreased phosphorylation of AKT1 protein] (PMID 30910432)
- [arecoline hydrobromide results in increased abundance of Arecoline] which results in decreased phosphorylation of AKT1 protein (PMID 30910432)
- PHLPP2 protein affects the reaction [[arecoline hydrobromide results in increased abundance of Arecoline] which results in decreased phosphorylation of AKT1 protein] (PMID 30910432)
- [arecoline hydrobromide results in increased abundance of Arecoline] inhibits the reaction [AKT activator SC79 results in decreased expression of CCND1 protein] (PMID 30910432)
- [arecoline hydrobromide results in increased abundance of Arecoline] which results in decreased expression of CCND1 protein (PMID 30910432)
- [arecoline hydrobromide results in increased abundance of Arecoline] which results in decreased phosphorylation of EIF4EBP1 protein (PMID 30910432)
- [arecoline hydrobromide results in increased abundance of Arecoline] which results in decreased phosphorylation of MTOR protein (PMID 30910432)
- [arecoline hydrobromide results in increased abundance of Arecoline] which results in increased expression of PHLPP2 mRNA (PMID 30910432)

Effects on cell and tissue processes:
- [arecoline hydrobromide results in increased abundance of Arecoline] which results in decreased cell growth, in Keratinocytes, Cell Line, Transformed (PMID 30910432)
- PHLPP2 protein affects the reaction [[arecoline hydrobromide results in increased abundance of Arecoline] which results in decreased cell growth], in Keratinocytes, Cell Line, Transformed (PMID 30910432)
- [arecoline hydrobromide results in increased abundance of Arecoline] which results in decreased cell population proliferation, in Keratinocytes, Cell Line, Transformed (PMID 30910432)
- [[arecoline hydrobromide results in increased abundance of Arecoline] which results in increased negative regulation of mitotic cell cycle] which results in increased mitotic S phase, in Keratinocytes, Cell Line, Transformed (PMID 30910432)
- [arecoline hydrobromide results in increased abundance of Arecoline] which results in increased negative regulation of mitotic cell cycle, in Keratinocytes, Cell Line, Transformed (PMID 30910432)
